A biochemical reaction

[Equation]
N-Long-chain-fatty-acyl-L-glutamate + H2O <=> Long-chain carboxylate + L-Glutamate

[Compounds]
* H2O (C00001, H2O)
* L-Glutamate (C00025, C5H9NO4)
* Long-chain carboxylate (C00347, C3H5O2R)
* N-Long-chain-fatty-acyl-L-glutamate (C04305, C6H8NO5R(CH2)n)

[Substrate-product pairs]
* L-Glutamate / N-Long-chain-fatty-acyl-L-glutamate (RC00064)
* Long-chain carboxylate / N-Long-chain-fatty-acyl-L-glutamate (RC00090)

This reaction is N-long-chain-fatty-acyl-L-glutamate amidohydrolase.
KEGG reaction R02040

[Enzymes]
* long-chain-fatty-acyl-glutamate deacylase (EC 3.5.1.55)

[Cross-references]
* RHEA: 17520
